EC 3.2.1.125: raucaffricine beta-glucosidase

Reaction catalysed:
- raucaffricine + H2O = vomilenine + D-glucose
Comments:
- Highly specific; some other ajmalan glucoside alkaloids are hydrolyzed, more slowly.
Class: Hydrolases (EC 3.-.-.-) > Glycosylases (EC 3.2.-.-) > Glycosidases, i.e. enzymes hydrolyzing O- and S-glycosyl compounds (EC 3.2.1.-)
Rhea reactions: raucaffricine + H2O = vomilenine + D-glucose (RHEA:14557)

Swiss-Prot proteins (1 in 1 organisms):
- Rauvolfia serpentina (Serpentine wood) (Ophioxylon serpentinum): RG (Q9SPP9)
